Organism: Homo sapiens
Source: CORUM
Purification: pull down
Reference: PMID 7509919

Subunits (2):
- EDN1 (endothelin 1): Endothelin-1
- EDNRA (endothelin receptor type A): Endothelin-1 receptor

Complex: END1-ENDRA complex
Functions: endothelin receptor activity; G protein-coupled receptor signaling pathway; endothelin receptor signaling pathway
